BIRC2: innate immunity interactions
Curated in InnateDB. Organism: Homo sapiens.

- BCL3 physically associates with BIRC2 promoter (physical association; BIRC2 DNA). chromatin immunoprecipitation assay, lymphocyte, T-lymphocyte cell line, PMID 25089799
- TNFRSF1A physically associates with BIRC2 (CIAP1) (physical association; BIRC2 DNA). coimmunoprecipitation, monocyte, histiocytic lymphoma cell, PMID 23815148